DNA polymerase alpha subunit B
KEGG ortholog K02321
Symbol: POLA2

## Pathways
* DNA replication (map03030)

## Functional classification
* KEGG Orthology (KO) > Brite Hierarchies > Protein families: genetic information processing > DNA replication proteins
* DNA replication proteins > Eukaryotic type > DNA Replication Elongation Factors > DNA polymerase alpha / primase complex
* DNA polymerases [br01612.html] > DNA polymerases in prokaryotes, eukaryotes and viruses

## Genes in model organisms
* Homo sapiens (human): POLA2
* Mus musculus (house mouse): Pola2
* Drosophila melanogaster (fruit fly): PolA2
* Caenorhabditis elegans (nematode): div-1
* Saccharomyces cerevisiae (budding yeast): POL12
* Arabidopsis thaliana (thale cress): POLA2
* Rattus norvegicus (rat): Pola2
* Danio rerio (zebrafish): pola2
* Schizosaccharomyces pombe (fission yeast): spb70
* Oryza sativa japonica (Japanese rice): 4351872

## References
* Encalada SE et al. DNA replication defects delay cell division and disrupt cell polarity in early Caenorhabditis elegans embryos. Dev Biol 228:225-38 (2000) doi:10.1006/dbio.2000.9965
